Akp1 (MGI:MGI:87982)
Organism: Mus musculus
Type: Gene Ontology causal activity model

Annotated activities:
- Akp1 has alkaline phosphatase activity [PMID 2133555]